VAMP7 (Homo sapiens): relations recorded in Comparative Toxicogenomics Database
This database curates links between chemicals and genes. Its gene-to-gene pairs are inferred by rule, often only because both genes are linked to the same chemical, so the cited papers may not show a direct effect.

VAMP7 has its expression controlled by NOG [PMID 27188386].
VAMP7 is affected by FR900359 [PMID 37730182]; aflatoxin B1 [PMID 27153756]; all-trans-retinoic acid [PMID 33167477]; cadmium atom [PMID 24376830]; cobalt dichloride [PMID 19376846]; copper(II) sulfate [PMID 19549813]; dicrotophos [PMID 28302478]; dorsomorphin [PMID 27188386]; doxorubicin [PMID 29803840]; ivermectin [PMID 32959892]; mercury dibromide [PMID 27188386]; nickel atom [PMID 14575637]; panobinostat [PMID 26272509, 27188386]; phenylmercury acetate [PMID 26272509, 27188386]; potassium chromate [PMID 22714537]; ribonucleotide; rotenone [PMID 33512557]; trichostatin A [PMID 14575637]; uranium atom [PMID 15672453].